Pathway: glycogen biosynthesis
Organism: Bradyrhizobium sp. (strain ORS 278)

Class: Glycan biosynthesis

Member: 1,4-alpha-glucan branching enzyme GlgB, gene glgB (BRADO5817), UniProt A4Z005, EC 2.4.1.18
  Transfers a segment of a (1->4)-alpha-D-glucan chain to a primary hydroxy group in a similar glucan chain.
  Evidence for the pathway: by sequence model
